Pathway figure: Sulfide production
Paper: Altered Sulfide (H2S) Metabolism in Ethylmalonic Encephalopathy. Valeria Tiranti, et al. Cold Spring Harb Perspect Biol. 2013 Jan;5(1):a011437. PMC3579397, F1
Automatic matches of the figure's words to Homo sapiens gene names (unchecked): CBS, GNMT, SUOX

Caption: Sulfide production. Methionine, derived from alimentary sources, is converted into S-adenosylmethionine by methionine adenosyltransferase (MAT). S-adenosylmethionine is hydrolyzed to homocysteine by glycine N-methyltransferase (GNMT). Cystathionine β-synthase (CBS) transfers serine to homocysteine and produces cystathionine. Cystathionine γ-lyase (CSE) converts cystathionine to cysteine (Cys). One pathway of cysteine metabolism involves its oxidation to cysteine sulfinate by cysteine deoxygenase (CDO), which is then converted to hypotaurine by cysteine sulfinate decarboxylase (CSD); hypotaurine is eventually oxidated to taurine by hypotaurine dehydrogenase (HDH). In mitochondria, cysteine can be converted to 3-mercaptopyruvate by aspartate aminotransferase (AAT), which can then be converted to H2S by 3-mercaptopyruvate sulfur transferase. The conversion of cysteine sulfinate to sulfinyl pyruvate by AAT, followed by a nonenzymatic reaction, can also yield sulfite, which is then oxidized to sulfate by sulfite oxidase (SUOX) in a glutathione (GSH)-dependent process. The H2S produced by either AAT or CBS/CSE can be further oxidized by a sulfur dioxygenase (SDO/ETHE1)-dependent pathway (see ). The metabolic pathway carried out by Moco-dependent enzymes is encircled in red (see text for details).
